Reaction: H+ + NADPH + L-Xylose <-> NADP+ + Xylitol (SABIO-RK)

Homo sapiens: aldehyde reductase (EC 1.1.1.21), AKR1B1 (P15121). Source: Purification and characterization of human-brain aldose reductase (PMID 6814912).
  - NADPH + H+ + L-Xylose => Xylitol + NADP+; tissue brain; rate law Michaelis-Menten; pH 7, 25 °C; concentration(NADPH) 8e-05 M, Km(L-Xylose) 0.1 M, kcat 0.28 s^-1
Homo sapiens: aldehyde reductase (EC 1.1.1.21), AKR1B1 (P15121). Source: Tyrosine-48 is the proton donor and histidine-110 directs substrate stereochemical selectivity in the reduction reaction of human aldose reductase: enzyme kinetics and crystal structure of the Y48H mutant enzyme (PMID 8117659).
  - L-Xylose + NADPH + H+ => Xylitol + NADP+; tissue placenta; rate law Michaelis-Menten; recombinant; pH 7, 25 °C; kcat/Km(L-Xylose) 2.1 M^-1 s^-1, concentration(NADPH) 0.0002 M, Km(L-Xylose) 0.111 M, kcat 0.23 s^-1
  - H+ + NADPH + L-Xylose => Xylitol + NADP+; tissue placenta; kcat/Km(L-Xylose) 0.003 M^-1 s^-1, Km(L-Xylose) 0.36 M, concentration(NADPH) 0.0002 M, kcat 0.0012 s^-1
  - L-Xylose + H+ + NADPH => NADP+ + Xylitol; tissue placenta; Km(L-Xylose) 1.19 M, kcat/Km(L-Xylose) 0.0059 M^-1 s^-1, kcat 0.0065 s^-1, concentration(NADPH) 0.0002 M